Organism: Homo sapiens
Source: Matrisome, subsubclass

Members (50):
1. A0A024R5G9, B4DNU8, C9JH19, CTSA, CTSB, CTSC, CTSD, CTSE, CTSF, CTSG, CTSH, CTSK, CTSL, CTSO, CTSS, CTSV, CTSW, CTSZ, E9PCB3, E9PHZ5, E9PI30, E9PIS1, E9PKQ7, E9PKT6, E9PKX0, E9PL32, E9PLY3, E9PN60, E9PN84, E9PNL5, E9PR00, E9PS78, E9PSG5, F8W787, F8WD96, H0YCY8, H0YD65, H0YDA2, H0YDT2, H0YE42, Q5JZH0, Q5QP40, Q5T8F0, U3KPS4, U3KQ41, U3KQE7, U3KQF1, U3KQU6, X6R5C5, X6R8A1

Category: Cathepsin